NFKBIB: pathway-derived functional interactions
Reactome functional interaction network. Organism: Homo sapiens.

- NFKBIB inhibits (-) and is acted on by [activation, expression control, inhibition, same complex, shared input] NFKB1.
- NFKBIB inhibits (-) and is acted on by [activation, inhibition, same complex, shared input] RELA.
- NFKBIB is acted on by [activation, catalysis] IKBKB.
- NFKBIB is acted on by [catalysis] ADRM1, CHUK, IKBKG, PSMA1, PSMA2, PSMA3, PSMA4, PSMA5, PSMA6, PSMA7, PSMB1, PSMB2, PSMB3, PSMB4, PSMB5, PSMB6, PSMB7, PSMC1, PSMC2, PSMC3, PSMC4, PSMC5, PSMC6, PSMD1, PSMD11, PSMD12, PSMD13, PSMD14, PSMD2, PSMD3, PSMD6, PSMD7, PSMD8, SEM1.
- NFKBIB is acted on by [expression control] NFYA, NFYB, YY1.
- NFKBIB is functionally linked, without direction, to [same complex, shared input] BTRC, CUL1, FBXW11, NFKB2, SKP1.
- NFKBIB is functionally linked, without direction, to [same complex] REL.
- NFKBIB is functionally linked, without direction, to [shared input] RPS27A, UBA52, UBB, UBC.
- NFKBIB is inhibited by (-) [inhibition] NKIRAS1, NKIRAS2.